Riboflavin biosynthesis in Leptospira biflexa serovar Patoc (strain Patoc 1 / ATCC 23582 / Paris)

Class: Cofactor biosynthesis

Sub-pathway: riboflavin from 2-hydroxy-3-oxobutyl phosphate and 5-amino-6-(D-ribitylamino)uracil
Step 1 of 2: 6,7-dimethyl-8-ribityllumazine synthase, gene ribH (LEPBI_I2140), UniProt B0ST02, EC 2.5.1.78
  (2S)-2-hydroxy-3-oxobutyl phosphate + 5-amino-6-(D-ribitylamino)uracil = 6,7-dimethyl-8-(1-D-ribityl)lumazine + phosphate + 2 H2O + H(+) [RHEA:26152]
  Function: Catalyzes the formation of 6,7-dimethyl-8-ribityllumazine by condensation of 5-amino-6-(D-ribitylamino)uracil with 3,4-dihydroxy-2-butanone 4-phosphate. This is the penultimate step in the biosynthesis of riboflavin.
  Evidence for the pathway: by sequence model
